Histamine
Mustela putorius furo, Comparative Toxicogenomics Database, MeSH D006632

Histamine results in increased expression of:
- FOS (PMID 10742536)
